L-valine biosynthesis in Bradyrhizobium diazoefficiens (strain JCM 10833 / BCRC 13528 / IAM 13628 / NBRC 14792 / USDA 110)

Class: Amino-acid biosynthesis

Sub-pathway: L-valine from pyruvate
Step 2 of 4: Ketol-acid reductoisomerase (NADP(+)), gene ilvC (bll6497), UniProt Q89G50, EC 1.1.1.86
  (2R)-2,3-dihydroxy-3-methylbutanoate + NADP(+) = (2S)-2-acetolactate + NADPH + H(+) [RHEA:22068]
  (2R,3R)-2,3-dihydroxy-3-methylpentanoate + NADP(+) = (S)-2-ethyl-2-hydroxy-3-oxobutanoate + NADPH + H(+) [RHEA:13493]
  Cofactors: Mg(2+)
  Evidence for the pathway: by sequence model
Step 3 of 4: Dihydroxy-acid dehydratase 1, gene ilvD1 (bll4536), UniProt Q89LK8, EC 4.2.1.9
  (2R)-2,3-dihydroxy-3-methylbutanoate => 3-methyl-2-oxobutanoate + H2O [RHEA:24809]
  (2R,3R)-2,3-dihydroxy-3-methylpentanoate => (S)-3-methyl-2-oxopentanoate + H2O [RHEA:27694]
  Cofactors: [2Fe-2S] cluster, Mg(2+)
  Function: Functions in the biosynthesis of branched-chain amino acids. Catalyzes the dehydration of (2R,3R)-2,3-dihydroxy-3-methylpentanoate (2,3-dihydroxy-3-methylvalerate) into 2-oxo-3-methylpentanoate (2-oxo-3-methylvalerate) and of (2R)-2,3-dihydroxy-3-methylbutanoate (2,3-dihydroxyisovalerate) into 2-oxo-3-methylbutanoate (2-oxoisovalerate), the penultimate precursor to L-isoleucine and L-valine, respectively.
  Evidence for the pathway: by sequence model
Step 3 of 4: Dihydroxy-acid dehydratase 2, gene ilvD2 (bll4763), UniProt Q89KY5, EC 4.2.1.9
  (2R)-2,3-dihydroxy-3-methylbutanoate => 3-methyl-2-oxobutanoate + H2O [RHEA:24809]
  (2R,3R)-2,3-dihydroxy-3-methylpentanoate => (S)-3-methyl-2-oxopentanoate + H2O [RHEA:27694]
  Cofactors: [2Fe-2S] cluster, Mg(2+)
  Function: Functions in the biosynthesis of branched-chain amino acids. Catalyzes the dehydration of (2R,3R)-2,3-dihydroxy-3-methylpentanoate (2,3-dihydroxy-3-methylvalerate) into 2-oxo-3-methylpentanoate (2-oxo-3-methylvalerate) and of (2R)-2,3-dihydroxy-3-methylbutanoate (2,3-dihydroxyisovalerate) into 2-oxo-3-methylbutanoate (2-oxoisovalerate), the penultimate precursor to L-isoleucine and L-valine, respectively.
  Evidence for the pathway: by sequence model
Step 3 of 4: Dihydroxy-acid dehydratase 3, gene ilvD3 (bll6092), UniProt Q89HA2, EC 4.2.1.9
  (2R)-2,3-dihydroxy-3-methylbutanoate => 3-methyl-2-oxobutanoate + H2O [RHEA:24809]
  (2R,3R)-2,3-dihydroxy-3-methylpentanoate => (S)-3-methyl-2-oxopentanoate + H2O [RHEA:27694]
  Cofactors: [2Fe-2S] cluster, Mg(2+)
  Evidence for the pathway: by sequence model
